Pathway figure: Protein lactonylation modification is an important influence in the process that is HIF-1-mediated HMGB1 activity
Paper: The lactate metabolism and protein lactylation in epilepsy. Xi Kuang, et al. Front Cell Neurosci. 2024;18(NA). PMC11772370, F3
Automatic matches of the figure's words to Homo sapiens gene names (unchecked): MYD88, MTOR, PTEN, STAT6, HMGB1, TLR2, TLR4, PGK1

Caption: Protein lactonylation modification is an important influence in the process that is HIF-1-mediated HMGB1 activity. 1. Lactate, as a metabolite of cellular adaptation to hypoxic environments, is mainly produced by glycolysis. MCT1 and MCT4 are mainly responsible for the cellular uptake and release of lactate. Elevated intracellular lactate levels not only promote the translocation of HIF-1α from the cytoplasm to the nucleus to regulate gene expression but also stabilize the structure and enhance the biological activity of HIF-1 by promoting HIF-1 lactylation. Furthermore, lactate can promote the expression of HIF-1α by directly or indirectly enhancing the activation of mTOR. However, lactate can upregulate STAT6 expression by promoting histone lactylation, thereby blocking PDGFRβ/PI3K/AKT/mTOR-mediated HIF-1 expression. 2. Activated HIF-1 promotes the secretion and activation of HMGB1, which is secreted into the extracellular compartment and promotes the migration of YAP from the cytoplasm to the nucleus by binding to TLR2, thereby promoting the activation of HIF-1. Meanwhile, HMGB1, by binding to TLR4, not only directly promotes the migration of HIF-1 to the nucleus to exert transcriptional regulation but also activates the MYD88/NF-κB pathway to enhance the expression of HIF-1. However, HIF-1α can reduce the expression of HMGB1 by upregulating the transcript level of lncRNA NEAT1, thereby blocking the excessive activation of HIF-1 induced by HMGB1. The lncRNA NEAT1 can stabilize the structure of PGK1 by binding to PGK1, which mediates the glycolysis/lactate/HIF-1α pathway by increasing LDH activity, but HIF-1 can promote lactate efflux by upregulating the expression of MCT4, which blocks the excessive activation of HIF-1 induced by lactate. Furthermore, PTEN could block HIF-1 expression, which is mediated by the PDGFRβ/PI3K/AKT/NF-κB pathway, by inhibiting AKT, thereby reducing HMGB1-induced release of cellular inflammatory factors. Protein kinase B (AKT); hypoxia-inducible factor 1 (HIF-1); high-mobility group box. 1 (HMGB1); interleukin 1β (IL-1β); lactylation (LA); lactate dehydrogenase (LDH); monocarboxylate transporter (MCT); mechanistic target of rapamycin (mTOR); myeloid differentiation factor 88 (MYD88); nuclear enriched transcript 1 (NEAT1); platelet-derived growth factor receptor β (PDGFRβ); phosphoglycerate kinase 1 (PGK1); phosphatidylinositol 3-kinase (PI3K); phosphatase and tensin homolog (PTEN); signal transducer and activator of transcription 6 (STAT6); toll-like receptor (TLR); tumor necrosis factor-α (TNF-α); and yes-associated protein (YAP)
